Organism: Homo sapiens
Category: Drug Action

Compounds and other labels in the diagram:
Sunitinib

Pathway: Sunitinib Drug Metabolism Action Pathway (PW145351)